Organism: Mus musculus
Source: MouseCyc (gene list; steps from MetaCyc)

Reactions in order:
1. NADP+ [in] + NADH [in] + H+ [out] <=> NADPH [in] + NAD+ [in] + H+ [in] (EC 7.1.1.1; location: inner membrane (sensu Gram-negative Bacteria))
   follows step 2
2. NAD+ + ATP => H+ + NADP+ + ADP (EC 2.7.1, 2.7.1.23)
   follows step 3
3. NADP+ + H2O => NAD+ + phosphate (EC 3.1.3.108; location: periplasm (sensu Gram-negative Bacteria), cytosol)

Genes (2): Nnt, Nadk

This is the pathway NAD phosphorylation and dephosphorylation

Identifier: NADPHOS-DEPHOS-PWY
Pathway class: NAD Metabolism
Expected taxonomic range: Archaea; Metazoa; Bacteria
Key reactions: NADP phosphatase
References: PMID 12142426, 16682646, 18391451, 5543676, 4146187, 17295611, 14660605

Summary (from the reference record of this pathway):
General Background

The pyridine nucleotide coenzymes nicotinamide adenine dinucleotide (NAD, formerly named DPN) and nicotinamide adenine dinucleotide phosphate (NADP, formerly named TPN) play key roles as cofactors in oxidation-reduction reactions in all living cells. The nicotinamide ring functions as a prosthetic group for these reactions. Their oxidized forms are depicted here as NAD+ and NADP+ due to the positive charge on the nitrogen atom in the nicotinamide ring. Their reduced forms are referred to as NADH and NADPH. Although they appear chemically equivalent, their metabolic roles differ. NAD+ is generally the cofactor for energy-producing oxidation reactions, while NADPH is the cofactor for reductive biosynthetic reactions. The pentose phosphate pathway, the isocitrate dehydrogenase enzyme (Icd) and the PntAB transhydrogenase (see below) are important sources of NADPH (in [PMID 14660605]).

Despite their importance, the regulation of NAD+ phosphorylation and dephosphorylation remains incompletely defined in Escherichia coli. Earlier work on the kinetics of pyridine nucleotide metabolism in Escherichia coli demonstrated that the ratio of NADP+ to NAD+ results largely from the rates of NADP+ and NAD+ interconversion (in [PMID 4146187]).

The reversible reduction of both NAD+ and NADP+ is carried out by the two transhydrogenase isoforms shown in the reaction links. The PntAB product of genes pntA and pntB is located in the inner membrane and also functions as a proton pump. Its physiological function is to catalyze energy-dependent reduction of NADP+ with NADH. The soluble product of gene sthA is thought to function mainly in the reoxidation of NADPH with NAD+. The expression of these two isoforms is modulated by the redox state of cellular metabolism [PMID 14660605]. In [PMID 5543676] and reviewed by Penfound, T. and J.W. Foster in [Neidhardt96] (see below).

About This Pathway

NAD kinases have been characterized in organisms from a variety of taxonomic groups including archaea, eubacteria and eukaryotes (reviewed in [PMID 18391451]). The NAD kinase of Salmonella enterica has been shown to be essential for growth [PMID 16682646] and evidence for its essentiality in Escherichia coli has been presented [PMID 12142426].

In contrast, NADP phosphatases (NADPases) remain poorly characterized despite their important role. Although an NAD kinase homolog in the archaeon Methanocaldococcus jannaschii was shown to also have NADP phosphatase activity, NADP phosphatases from eubacterial and eukaryotic sources still require identification of the genes encoding them and further study of their enzymatic properties. In Escherichia coli the product of cysQ showed high NADP and NADPH phosphatase activities, but kinetic studies of the purified enzyme suggested that it is not the true NADP phosphatase of this organism. Reviewed in [PMID 18391451, 17295611].

Reviewed in Penfound, T. and J.W. Foster (1996) "Biosynthesis and Recycling of NAD", chapter 48, pp. 721-730, in [Neidhardt96].
